# Asperger syndrome
KEGG disease H01882
Category: Mental and behavioural disorder

Asperger syndrome (AS), a behavioral disorder that is related to autism, is associated with abnormal social functioning and repetitive behaviors but not with a decrease in intelligence or linguistic functionality. AS may be present with several comorbid disorders including attention deficit hyperactivity disorder, anxiety, schizophrenia, bipolar disorder, depression, and Tourette syndrome. The standard pharmacotherapies typically administered to other comorbid disorders are also prescribed to AS patients. Although medication therapy may be beneficial in stabilizing AS patients, it does not cure the disorder. Cognitive behavioural therapy (CBT) may be an effective behavioral approach to implement, and it may also reduce the number of pharmacotherapies necessary for AS patients. The pathophysiology of AS remains unclear and the causes of AS are not known. The male-to-female ratio is 8:1 in AS. Genetic factors appear to play a role in AS because of their tendency to run in families and the high concordance in twins. However, a specific gene for AS has not been identified. Recent studies have suggested that the mutations in two X-linked genes, neuroligins NLGN3 and NLGN4 are associated with autism and AS.

## Genes
- NLGN3 (neuroligin 3)
- NLGN4 (neuroligin 4 X-linked)

## Pathways
- Cell adhesion molecule (CAM) interaction (hsa04514)
- IGSF CAM signaling (hsa04517)

## Networks
- IgSF CAM signaling (nt06546)

## Classification
- Human diseases in ICD-11 classification > 06 Mental, behavioural or neurodevelopmental disorders > Neurodevelopmental disorders > 6A02  Autism spectrum disorder
- Pathway-based classification of diseases > Cellular process > nt06546  IgSF CAM signaling

## Comment
- See also H01662 Generalized anxiety disorder, H01653 Bipolar disorder, H01649 Schizophrenia, H01646 Major depressive disorder, and H00862 Tourette syndrome.

## Cross-references
- ICD-11: 6A02.0
- MeSH: D020817
- OMIM: 608638 300494 300497

## References
- Tarazi FI et al. Asperger's syndrome: diagnosis, comorbidity and therapy. Expert Rev Neurother 15:281-93 (2015) doi:10.1586/14737175.2015.1009898
- Gillberg C et al. The Asperger Syndrome (and high-functioning autism) Diagnostic Interview (ASDI): a preliminary study of a new structured clinical interview. Autism 5:57-66 (2001) doi:10.1177/1362361301005001006
- Jamain S et al. Mutations of the X-linked genes encoding neuroligins NLGN3 and NLGN4 are associated with autism. Nat Genet 34:27-9 (2003) doi:10.1038/ng1136
